EC 2.7.7.108: protein adenylyltransferase

Other names: AMPylase
Class: Transferases (EC 2.-.-.-) > Transferring phosphorus-containing groups (EC 2.7.-.-) > Nucleotidyltransferases (EC 2.7.7.-)
Reaction catalysed:
- L-seryl-[protein] + ATP = 3-O-(5'-adenylyl)-L-seryl-[protein] + diphosphate
- L-threonyl-[protein] + ATP = 3-O-(5'-adenylyl)-L-threonyl-[protein] + diphosphate
- L-tyrosyl-[protein] + ATP = O-(5'-adenylyl)-L-tyrosyl-[protein] + diphosphate
Rhea reactions: L-tyrosyl-[protein] + ATP = O-(5'-adenylyl)-L-tyrosyl-[protein] + diphosphate (RHEA:54288); L-threonyl-[protein] + ATP = 3-O-(5'-adenylyl)-L-threonyl-[protein] + diphosphate (RHEA:54292); L-seryl-[protein] + ATP = 3-O-(5'-adenylyl)-L-seryl-[protein] + diphosphate (RHEA:58120)
Comments:
- The enzyme, commonly referred to as AMPylase, transfers an adenylyl (adenosine 5'-phosphate) group from ATP to L-serine, L-threonine, and L-tyrosine residues in its target protein substrates.
- AMPylation is found in both prokaryotes and eukaryotes.
- In bacteria AMPylases are abundant enzymes that either regulate the function of endogenous bacterial proteins or are translocated into host cells to hijack host cell signaling processes.
- Metazoans AMPylases are either enzymes containing a conserved Fic domain that primarily modify the ER-resident chaperone BiP, or mitochondrial selenocysteine-containing proteins (SelO) involved in redox signaling.
- Formerly EC 2.7.7.n1.
Cofactors recorded on its proteins: Mg(2+) (276), Mn(2+) (259)

Swiss-Prot proteins (307 in 289 organisms):
- Aedes aegypti (Yellowfever mosquito) (Culex aegypti): AAEL005383 (Q17A75)
- Aeromonas hydrophila subsp. hydrophila (strain ATCC 7966 / DSM 30187 / BCRC 13018 / CCUG 14551 / JCM 1027 / KCTC 2358 / NCIMB 9240 / NCTC 8049): ydiU (A0KQK0)
- Aeromonas salmonicida (strain A449): ydiU (A4SHK8)
- Agrobacterium fabrum (strain C58 / ATCC 33970) (Agrobacterium tumefaciens (strain C58)): ydiU (Q8UGU0)
- Albidiferax ferrireducens (strain ATCC BAA-621 / DSM 15236 / T118) (Rhodoferax ferrireducens): ydiU (Q21VU1)
- Alcanivorax borkumensis (strain ATCC 700651 / DSM 11573 / NCIMB 13689 / SK2): ydiU (Q0VLS6)
- Aliivibrio fischeri (strain ATCC 700601 / ES114) (Vibrio fischeri): ydiU (Q5E3Y2)
- Aliivibrio fischeri (strain MJ11) (Vibrio fischeri): ydiU (B5FG68)
- Aliivibrio salmonicida (strain LFI1238) (Vibrio salmonicida (strain LFI1238)): ydiU (B6EIM5)
- Alkalilimnicola ehrlichii (strain ATCC BAA-1101 / DSM 17681 / MLHE-1): ydiU (Q0A9T9)
- Alkaliphilus metalliredigens (strain QYMF): ydiU (A6TPX1)
- Anoxybacillus flavithermus (strain DSM 21510 / WK1): ydiU (B7GIH1)
- Aphanizomenon flos-aquae (strain 2012/KM1/D3): mntA (A0A0B0QJN8)
- Aquifex aeolicus (strain VF5): aq_aa38 (O66426)
- Aromatoleum aromaticum (strain DSM 19018 / LMG 30748 / EbN1) (Azoarcus sp. (strain EbN1)): ydiU (Q5NYD9)
- Azoarcus olearius: ydiU (A1K5T6)
- Azotobacter vinelandii (strain DJ / ATCC BAA-1303): ydiU (C1DHP3)
- Bacillus anthracis: ydiU (Q81YI0)
- Bacillus anthracis (strain A0248): ydiU (C3P3V9)
- Bacillus anthracis (strain CDC 684 / NRRL 3495): ydiU (C3LAB5)
- Bacillus cereus (strain 03BB102): ydiU (C1EME8)
- Bacillus cereus (strain AH187): ydiU (B7HZ82)
- Bacillus cereus (strain AH820): ydiU (B7JH71)
- Bacillus cereus (strain ATCC 10987 / NRS 248): ydiU (Q733Y5)
- Bacillus cereus (strain ATCC 14579 / DSM 31 / CCUG 7414 / JCM 2152 / NBRC 15305 / NCIMB 9373 / NCTC 2599 / NRRL B-3711): ydiU (Q813A5)
- Bacillus cereus (strain B4264): ydiU (B7H8P4)
- Bacillus cereus (strain G9842): ydiU (B7IQN3)
- Bacillus cereus (strain Q1): ydiU (B9ITN8)
- Bacillus cereus (strain ZK / E33L): ydiU (Q637V9)
- Bacillus cytotoxicus (strain DSM 22905 / CIP 110041 / 391-98 / NVH 391-98): ydiU (A7GQQ6)
- Bacillus mycoides (strain KBAB4) (Bacillus weihenstephanensis): ydiU (A9VNN2)
- Bacillus thuringiensis (strain Al Hakam): ydiU (A0RGR8)
- Bacillus thuringiensis subsp. konkukian (strain 97-27): ydiU (Q6HFT0)
- Bartonella henselae (strain ATCC 49882 / DSM 28221 / CCUG 30454 / Houston 1) (Rochalimaea henselae): bepA (Q6G2A9)
- Bartonella schoenbuchensis (strain DSM 13525 / NCTC 13165 / R1): vbhT (E6Z0R3)
- Bordetella avium (strain 197N): ydiU (Q2KYJ8)
- Bordetella bronchiseptica (strain ATCC BAA-588 / NCTC 13252 / RB50) (Alcaligenes bronchisepticus): ydiU (Q7WKJ9)
- Bordetella parapertussis (strain 12822 / ATCC BAA-587 / NCTC 13253): ydiU (Q7W954)
- Bordetella pertussis (strain Tohama I / ATCC BAA-589 / NCTC 13251): ydiU (Q7VZ47)
- Bordetella petrii (strain ATCC BAA-461 / DSM 12804 / CCUG 43448 / CIP 107267 / Se-1111R): ydiU (A9IT50)
- Bradyrhizobium diazoefficiens (strain JCM 10833 / BCRC 13528 / IAM 13628 / NBRC 14792 / USDA 110): ydiU (Q89MQ0)
- Bradyrhizobium sp. (strain BTAi1 / ATCC BAA-1182): ydiU (A5EIE5)
- Bradyrhizobium sp. (strain ORS 278): ydiU (A4YTC3)
- Brevibacillus brevis (strain 47 / JCM 6285 / NBRC 100599): ydiU (C0ZD92)
- Burkholderia ambifaria (strain ATCC BAA-244 / DSM 16087 / CCUG 44356 / LMG 19182 / AMMD) (Burkholderia cepacia (strain AMMD)): ydiU (Q0BEH1)
- Burkholderia ambifaria (strain MC40-6): ydiU (B1YRN5)
- Burkholderia cenocepacia (strain ATCC BAA-245 / DSM 16553 / LMG 16656 / NCTC 13227 / J2315 / CF5610) (Burkholderia cepacia (strain J2315)): ydiU (B4EBK8)
- Burkholderia cenocepacia (strain HI2424): ydiU (A0K832)
- Burkholderia lata (strain ATCC 17760 / DSM 23089 / LMG 22485 / NCIMB 9086 / R18194 / 383): ydiU (Q39FG3)
- Burkholderia mallei (strain ATCC 23344): ydiU (Q62JM7)
- Burkholderia mallei (strain NCTC 10229): ydiU (A2SBI7)
- Burkholderia multivorans (strain ATCC 17616 / 249): ydiU (A9AJS7)
- Burkholderia orbicola (strain AU 1054): ydiU (Q1BH70)
- Burkholderia orbicola (strain MC0-3): ydiU (B1JTT5)
- Burkholderia pseudomallei (strain 1106a): ydiU (A3NW79)
- Burkholderia pseudomallei (strain 1710b): ydiU (Q3JRF1)
- Burkholderia pseudomallei (strain K96243): ydiU (Q63V22)
- Burkholderia thailandensis (strain ATCC 700388 / DSM 13276 / CCUG 48851 / CIP 106301 / E264): ydiU (Q2SWN8)
- Burkholderia vietnamiensis (strain G4 / LMG 22486) (Burkholderia cepacia (strain R1808)): ydiU (A4JEZ0)
- Caenorhabditis briggsae: fic-1 (A8X181)
- Caenorhabditis elegans: fic-1 (Q23544)
- Cereibacter sphaeroides (strain ATCC 17023 / DSM 158 / JCM 6121 / CCUG 31486 / LMG 2827 / NBRC 12203 / NCIMB 8253 / ATH 2.4.1.) (Rhodobacter sphaeroides): ydiU (Q3J3V1)
- Cereibacter sphaeroides (strain ATCC 17025 / ATH 2.4.3) (Rhodobacter sphaeroides): ydiU (A4WTS8)
- Cereibacter sphaeroides (strain ATCC 17029 / ATH 2.4.9) (Rhodobacter sphaeroides): ydiU (A3PII0)
- Cereibacter sphaeroides (strain KD131 / KCTC 12085) (Rhodobacter sphaeroides): ydiU (B9KQ40)
- Chromobacterium violaceum (strain ATCC 12472 / DSM 30191 / JCM 1249 / CCUG 213 / NBRC 12614 / NCIMB 9131 / NCTC 9757 / MK): ydiU (Q7NX94)
- Chromohalobacter israelensis (strain ATCC BAA-138 / DSM 3043 / CIP 106854 / NCIMB 13768 / 1H11) (Chromohalobacter salexigens): ydiU (Q1QUL6)
- Clostridium beijerinckii (strain ATCC 51743 / NCIMB 8052) (Clostridium acetobutylicum): ydiU (A6LWD4)
- Clostridium botulinum (strain 657 / Type Ba4): ydiU (C3KTA3)
- Clostridium botulinum (strain ATCC 19397 / Type A): ydiU (A7FT79)
- Clostridium botulinum (strain Alaska E43 / Type E3): ydiU (B2V536)
- Clostridium botulinum (strain Eklund 17B / Type B): ydiU (B2TJM9)
- Clostridium botulinum (strain Hall / ATCC 3502 / NCTC 13319 / Type A): ydiU (A5I133)
- Clostridium botulinum (strain Kyoto / Type A2): ydiU (C1FKS1)
- Clostridium botulinum (strain Langeland / NCTC 10281 / Type F): ydiU (A7GCN5)
- Clostridium botulinum (strain Loch Maree / Type A3): ydiU (B1KZF5)
- Clostridium botulinum (strain Okra / Type B1): ydiU (B1IJ78)
- Clostridium perfringens (strain 13 / Type A): ydiU (Q06373)
- Clostridium perfringens (strain ATCC 13124 / DSM 756 / JCM 1290 / NCIMB 6125 / NCTC 8237 / Type A): ydiU (Q0TV32)
- Clostridium perfringens (strain SM101 / Type A): ydiU (Q0SWV5)
- Colwellia psychrerythraea (strain 34H / ATCC BAA-681) (Vibrio psychroerythus): ydiU (Q47WD4)
- Corynebacterium efficiens (strain DSM 44549 / YS-314 / AJ 12310 / JCM 11189 / NBRC 100395): ydiU (Q8FP92)
- Corynebacterium glutamicum (strain ATCC 13032 / DSM 20300 / JCM 1318 / BCRC 11384 / CCUG 27702 / LMG 3730 / NBRC 12168 / NCIMB 10025 / NRRL B-2784 / 534): ydiU (Q8NP26)
- Corynebacterium glutamicum (strain R): ydiU (A4QF06)
- Cricetulus griseus (Chinese hamster) (Cricetulus barabensis griseus): FICD (A0A061I403)
- Cronobacter sakazakii (strain ATCC BAA-894) (Enterobacter sakazakii): ydiU (A7MNZ6)
- Culex quinquefasciatus (Southern house mosquito) (Culex pungens): CPIJ001789 (B0W429)
- Cupriavidus metallidurans (strain ATCC 43123 / DSM 2839 / NBRC 102507 / CH34) (Ralstonia metallidurans): ydiU (Q1LM83)
- Cupriavidus pinatubonensis (strain JMP 134 / LMG 1197) (Cupriavidus necator (strain JMP 134)): ydiU (Q472B7)
- Cytophaga hutchinsonii (strain ATCC 33406 / DSM 1761 / CIP 103989 / NBRC 15051 / NCIMB 9469 / D465): ydiU (Q11T54)
- Danio rerio (Zebrafish) (Brachydanio rerio): ficd (Q6ZM51), selenoo1 (Q1LVN8)
- Dechloromonas aromatica (strain RCB): ydiU (Q478G7)
- Desulfotalea psychrophila (strain LSv54 / DSM 12343): ydiU (Q6AIT0)
- Dinoroseobacter shibae (strain DSM 16493 / NCIMB 14021 / DFL 12): ydiU (A8LHV2)
- Drosophila ananassae (Fruit fly): GF14521 (B3MK83)
- Drosophila erecta (Fruit fly): GG10411 (B3N5J3)
- Drosophila grimshawi (Hawaiian fruit fly) (Idiomyia grimshawi): GH10751 (B4JBN5)
- Drosophila melanogaster (Fruit fly): Fic (Q8SWV6)
- Drosophila mojavensis (Fruit fly): GI11595 (B4KFW6)
- Drosophila persimilis (Fruit fly): GL25530 (B4GJC1)
- Drosophila pseudoobscura pseudoobscura (Fruit fly): GA21854 (Q29JP8)
- Drosophila sechellia (Fruit fly): GM18629 (B4I1V5)
- Drosophila simulans (Fruit fly): GD23409 (B4Q4M7)
- Drosophila virilis (Fruit fly): GJ12914 (B4LQT7)
- Drosophila willistoni (Fruit fly): GK14760 (B4MUQ2)
- Drosophila yakuba (Fruit fly): GE13868 (B4P0E1)
- Ectopseudomonas mendocina (strain ymp) (Pseudomonas mendocina): ydiU (A4XPR2)
- Enterobacter sp. (strain 638): ydiU (A4W9N5)
- Erwinia tasmaniensis (strain DSM 17950 / CFBP 7177 / CIP 109463 / NCPPB 4357 / Et1/99): ydiU (B2VEL5)
- Escherichia coli (strain 55989 / EAEC): ydiU (B7L6H9)
- Escherichia coli (strain ATCC 8739 / DSM 1576 / NBRC 3972 / NCIMB 8545 / WDCM 00012 / Crooks): ydiU (B1IQ50)
- Escherichia coli (strain K12 / DH10B): ydiU (B1XG13)
- Escherichia coli (strain K12 / MC4100 / BW2952): ydiU (C4ZYG8)
- Escherichia coli (strain K12): fic (P20605), selO (P77649)
- Escherichia coli (strain SE11): ydiU (B6I8R1)
- Escherichia coli (strain SMS-3-5 / SECEC): ydiU (B1LE24)
- Escherichia coli (strain UTI89 / UPEC): ydiU (Q1RB89)
- Escherichia coli O127:H6 (strain E2348/69 / EPEC): ydiU (B7US45)
- Escherichia coli O139:H28 (strain E24377A / ETEC): ydiU (A7ZMH3)
- Escherichia coli O157:H7: ydiU (Q8X5W3)
- Escherichia coli O157:H7 (strain EC4115 / EHEC): ydiU (B5YPZ4)
- Escherichia coli O17:K52:H18 (strain UMN026 / ExPEC): ydiU (B7N544)
- Escherichia coli O1:K1 / APEC: ydiU (A1ABP2)
- Escherichia coli O45:K1 (strain S88 / ExPEC): ydiU (B7MAR7)
- Escherichia coli O6:H1 (strain CFT073 / ATCC 700928 / UPEC): ydiU (Q8FH30)
- Escherichia coli O6:K15:H31 (strain 536 / UPEC): ydiU (Q0THC2)
- Escherichia coli O7:K1 (strain IAI39 / ExPEC): ydiU (B7NTS5)
- Escherichia coli O81 (strain ED1a): ydiU (B7MVI5)
- Escherichia coli O9:H4 (strain HS): ydiU (A8A0P8)
- Escherichia fergusonii (strain ATCC 35469 / DSM 13698 / CCUG 18766 / IAM 14443 / JCM 21226 / LMG 7866 / NBRC 102419 / NCTC 12128 / CDC 0568-73): ydiU (B7LQ82)
- Exiguobacterium sp. (strain ATCC BAA-1283 / AT1b): ydiU (C4L4K4)
- Flavobacterium johnsoniae (strain ATCC 17061 / DSM 2064 / JCM 8514 / BCRC 14874 / CCUG 350202 / NBRC 14942 / NCIMB 11054 / UW101) (Cytophaga johnsonae): ydiU (A5FG48)
- Gemmatimonas aurantiaca (strain DSM 14586 / JCM 11422 / NBRC 100505 / T-27): ydiU (C1AED7)
- Geobacillus kaustophilus (strain HTA426): ydiU (Q5L2V9)
- Gloeobacter violaceus (strain ATCC 29082 / PCC 7421): ydiU (Q7NN18)
- Haemophilus influenzae (strain ATCC 51907 / DSM 11121 / KW20 / Rd): mntA (P43933), HI_0977 (P44088)
- Hahella chejuensis (strain KCTC 2396): ydiU (Q2SAE6)
- Halalkalibacterium halodurans (strain ATCC BAA-125 / DSM 18197 / FERM 7344 / JCM 9153 / C-125) (Bacillus halodurans): ydiU (Q9K5Z6)
- Herminiimonas arsenicoxydans: ydiU (A4G5V4)
- Histophilus somni (strain 2336) (Haemophilus somnus): ibpA (Q06277)
- Homo sapiens (Human): FICD (Q9BVA6), SELENOO (Q9BVL4)
- Hydrogenovibrio crunogenus (strain DSM 25203 / XCL-2) (Thiomicrospira crunogena): ydiU (Q31E14)
- Jannaschia sp. (strain CCS1): ydiU (Q28RE3)
- Klebsiella pneumoniae subsp. pneumoniae (strain ATCC 700721 / MGH 78578): ydiU (A6TAH1)
- Klebsiella variicola (strain 342) (Klebsiella pneumoniae): ydiU (B5XQE2)
- Lachnoclostridium phytofermentans (strain ATCC 700394 / DSM 18823 / ISDg) (Clostridium phytofermentans): ydiU (A9KM34)
- Legionella pneumophila: drrA (Q29ST3)
- Legionella pneumophila subsp. pneumophila (strain Philadelphia 1 / ATCC 33152 / DSM 7513): drrA (Q5ZSQ3)
- Maridesulfovibrio salexigens (strain ATCC 14822 / DSM 2638 / NCIMB 8403 / VKM B-1763) (Desulfovibrio salexigens): ydiU (C6C1K6)
- Marinomonas sp. (strain MWYL1): ydiU (A6VX63)
- Methanocaldococcus jannaschii (strain ATCC 43067 / DSM 2661 / JAL-1 / JCM 10045 / NBRC 100440) (Methanococcus jannaschii): MJ1215 (Q58612), MJ1217 (Q58614), MJ0126 (Q57590), MJ0128 (Q57592), MJ1305 (Q58701), MJ1379 (Q58774), MJ0141 (Q57606), MJ1547 (Q58942), MJ0435 (Q57877), MJ0604 (Q58021)
- Methylobacillus flagellatus (strain ATCC 51484 / DSM 6875 / VKM B-1610 / KT): ydiU (Q1H0D2)
- Methylococcus capsulatus (strain ATCC 33009 / NCIMB 11132 / Bath): ydiU (Q60B95)
- Methylorubrum extorquens (strain CM4 / NCIMB 13688) (Methylobacterium extorquens): ydiU (B7KWN1)
- Methylorubrum extorquens (strain PA1) (Methylobacterium extorquens): ydiU (A9W9J2)
- Methylorubrum populi (strain ATCC BAA-705 / NCIMB 13946 / BJ001) (Methylobacterium populi): ydiU (B1ZBT6)
- Moritella marina (Vibrio marinus): ydiU (Q9RA11)
- Mus musculus (Mouse): Ficd (Q8BIX9), Selenoo (Q9DBC0)
- Mycobacterium sp. (strain JLS): ydiU (A3Q868)
- Mycobacterium sp. (strain KMS): ydiU (A1UNS0)
- Mycobacterium sp. (strain MCS): ydiU (Q1B1D0)
- Mycolicibacterium paratuberculosis (strain ATCC BAA-968 / K-10) (Mycobacterium paratuberculosis): ydiU (Q73V62)
- Mycolicibacterium smegmatis (strain ATCC 700084 / mc(2)155) (Mycobacterium smegmatis): ydiU (A0QV47)
- Myxococcus xanthus (strain DK1622): ydiU (Q1DDZ9)
- Neisseria meningitidis serogroup B (strain ATCC BAA-335 / MC58): NMB0255 (Q7DDR9)
- Nematostella vectensis (Starlet sea anemone): v1g194069 (A7SVT1)
- Nitrobacter hamburgensis (strain DSM 10229 / NCIMB 13809 / X14): ydiU (Q1QJ74)
- Nitrobacter winogradskyi (strain ATCC 25391 / DSM 10237 / CIP 104748 / NCIMB 11846 / Nb-255): ydiU (Q3SU34)
- Nitrosococcus oceani (strain ATCC 19707 / BCRC 17464 / JCM 30415 / NCIMB 11848 / C-107): ydiU (Q3JD89)
- Nitrosospira multiformis (strain ATCC 25196 / NCIMB 11849 / C 71): ydiU (Q2Y8V8)
- Nostoc punctiforme (strain ATCC 29133 / PCC 73102): ydiU (B2J918)
- Nostoc sp. (strain PCC 7120 / SAG 25.82 / UTEX 2576): ydiU (Q8YT50)
- Paenarthrobacter aurescens (strain TC1): ydiU (A1R9J0)
- Paraburkholderia phytofirmans (strain DSM 17436 / LMG 22146 / PsJN) (Burkholderia phytofirmans): ydiU (B2T421)
- Paraburkholderia xenovorans (strain LB400): ydiU (Q13YZ6)
- Pectobacterium atrosepticum (strain SCRI 1043 / ATCC BAA-672) (Erwinia carotovora subsp. atroseptica): ydiU (Q6D646)
- Pectobacterium carotovorum subsp. carotovorum (strain PC1): ydiU (C6DKP3)
- Pelagibacter ubique (strain HTCC1062): ydiU (Q4FMU2)
- Photobacterium profundum (strain SS9): ydiU (Q6LQK3)
- Polaromonas sp. (strain JS666 / ATCC BAA-500): ydiU (Q12AE5)
- Pseudarthrobacter chlorophenolicus (strain ATCC 700700 / DSM 12829 / CIP 107037 / JCM 12360 / KCTC 9906 / NCIMB 13794 / A6) (Arthrobacter chlorophenolicus): ydiU (B8H9H0)
- Pseudoalteromonas atlantica (strain T6c / ATCC BAA-1087): ydiU (Q15NS9)
- Pseudoalteromonas translucida (strain TAC 125): ydiU (Q3IJ32)
- Pseudomonas aeruginosa (strain ATCC 15692 / DSM 22644 / CIP 104116 / JCM 14847 / LMG 12228 / 1C / PRS 101 / PAO1): ydiU (Q9HUE6)
- Pseudomonas aeruginosa (strain LESB58): ydiU (B7V3B6)
- Pseudomonas aeruginosa (strain UCBPP-PA14): ydiU (Q02EZ4)
- Pseudomonas entomophila (strain DSM 28517 / CCUG 61470 / CECT 7985 / L48): ydiU (Q1IG73)
- Pseudomonas fluorescens (strain ATCC BAA-477 / NRRL B-23932 / Pf-5): ydiU (Q4KJF3)
- Pseudomonas fluorescens (strain Pf0-1): ydiU (Q3KJ68)
- Pseudomonas fluorescens (strain SBW25): ydiU (C3KBV5)
- Pseudomonas paraeruginosa (strain DSM 24068 / PA7) (Pseudomonas aeruginosa (strain PA7)): ydiU (A6VDE4)
- Pseudomonas putida (strain ATCC 47054 / DSM 6125 / CFBP 8728 / NCIMB 11950 / KT2440): ydiU (Q88CW2)
- Pseudomonas putida (strain ATCC 700007 / DSM 6899 / JCM 31910 / BCRC 17059 / LMG 24140 / F1): ydiU (A5WAA1)
- Pseudomonas putida (strain GB-1): ydiU (B0KN22)
- Pseudomonas putida (strain W619): ydiU (B1J2K5)
- Pseudomonas savastanoi pv. phaseolicola (strain 1448A / Race 6) (Pseudomonas syringae pv. phaseolicola (strain 1448A / Race 6)): ydiU (Q48P81)
- Pseudomonas syringae pv. syringae (strain B728a): ydiU (Q4ZZ58)
- Pseudomonas syringae pv. tomato (strain ATCC BAA-871 / DC3000): ydiU (Q87VB1)
- Ralstonia nicotianae (strain ATCC BAA-1114 / GMI1000) (Ralstonia solanacearum): ydiU (Q8XYL0)
- Rattus norvegicus (Rat): Ficd (Q6AY47)
- Rhizobium etli (strain ATCC 51251 / DSM 11541 / JCM 21823 / NBRC 15573 / CFN 42): ydiU (Q2KAV8)
- Rhizobium etli (strain CIAT 652): ydiU (B3PTN1)
- Rhizobium johnstonii (strain DSM 114642 / LMG 32736 / 3841) (Rhizobium leguminosarum bv. viciae): ydiU (Q1MJK8)
- Rhizobium leguminosarum bv. trifolii (strain WSM2304): ydiU (B5ZUP2)
- Rhizobium meliloti (strain 1021) (Ensifer meliloti) (Sinorhizobium meliloti): ydiU (Q92RB2)
- Rhizobium rhizogenes (strain K84 / ATCC BAA-868) (Agrobacterium radiobacter): ydiU (B9JBH4)
- Rhodococcus jostii (strain RHA1): ydiU (Q0SJ74)
- Rhodopirellula baltica (strain DSM 10527 / NCIMB 13988 / SH1): ydiU (Q7UKT5)
- Rhodopseudomonas palustris (strain ATCC BAA-98 / CGA009): ydiU (Q6N5D5)
- Rhodopseudomonas palustris (strain BisB18): ydiU (Q215P8)
- Rhodopseudomonas palustris (strain BisB5): ydiU (Q135R4)
- Rhodopseudomonas palustris (strain HaA2): ydiU (Q2IX60)
- Rhodopseudomonas palustris (strain TIE-1): ydiU (B3Q9Q2)
- Roseobacter denitrificans (strain ATCC 33942 / OCh 114) (Erythrobacter sp. (strain OCh 114)) (Roseobacter denitrificans): ydiU (Q164E9)
- Ruegeria pomeroyi (strain ATCC 700808 / DSM 15171 / DSS-3) (Silicibacter pomeroyi): ydiU (Q5LQK9)
- Ruegeria sp. (strain TM1040) (Silicibacter sp.): ydiU (Q1GI57)
- Saccharophagus degradans (strain 2-40 / ATCC 43961 / DSM 17024): ydiU (Q21HQ5)
- Salmonella agona (strain SL483): ydiU (B5F7F0)
- Salmonella arizonae (strain ATCC BAA-731 / CDC346-86 / RSK2980): ydiU (A9MEQ9)
- Salmonella choleraesuis (strain SC-B67): ydiU (Q57PU1)
- Salmonella dublin (strain CT_02021853): ydiU (B5FJ96)
- Salmonella enteritidis PT4 (strain P125109): ydiU (B5QVV6)
- Salmonella heidelberg (strain SL476): ydiU (B4TGI2)
- Salmonella newport (strain SL254): ydiU (B4T4P0)
- Salmonella paratyphi A (strain AKU_12601): ydiU (B5BA30)
- Salmonella paratyphi A (strain ATCC 9150 / SARB42): ydiU (Q5PH84)
- Salmonella paratyphi B (strain ATCC BAA-1250 / SPB7): ydiU (A9N229)
- Salmonella paratyphi C (strain RKS4594): ydiU (C0Q635)
- Salmonella schwarzengrund (strain CVM19633): ydiU (B4TUG2)
- Salmonella typhi: ydiU (Q8Z6I8)
- Salmonella typhimurium (strain LT2 / SGSC1412 / ATCC 700720): fic (P20751), ydiU (Q8ZPS5)
- Shewanella baltica (strain OS155 / ATCC BAA-1091): ydiU (A3D9W6)
- Shewanella baltica (strain OS185): ydiU (A6WTL7)
- Shewanella baltica (strain OS195): ydiU (A9L650)
- Shewanella baltica (strain OS223): ydiU (B8E8D7)
- Shewanella denitrificans (strain OS217 / ATCC BAA-1090 / DSM 15013): ydiU (Q12JH7)
- Shewanella frigidimarina (strain NCIMB 400): ydiU (Q088P6)
- Shewanella halifaxensis (strain HAW-EB4): ydiU (B0TKD7)
- Shewanella loihica (strain ATCC BAA-1088 / PV-4): ydiU (A3Q9I6)
- Shewanella oneidensis (strain ATCC 700550 / JCM 31522 / CIP 106686 / LMG 19005 / NCIMB 14063 / MR-1): mntA (Q8ECH7), ydiU (Q8EJX6), fic (Q8E9K5)
- Shewanella pealeana (strain ATCC 700345 / ANG-SQ1): ydiU (A8GZ99)
- Shewanella putrefaciens (strain CN-32 / ATCC BAA-453): ydiU (A4YBN4)
- Shewanella sp. (strain ANA-3): ydiU (A0L1Z0)
- Shewanella sp. (strain MR-4): ydiU (Q0HE08)
- Shewanella sp. (strain MR-7): ydiU (Q0I001)
- Shewanella sp. (strain W3-18-1): ydiU (A1RPL0)
- Shigella boydii serotype 18 (strain CDC 3083-94 / BS512): ydiU (B2U355)
- Shigella boydii serotype 4 (strain Sb227): ydiU (Q321G3)
- Shigella flexneri: ydiU (Q83L33)
- Shigella sonnei (strain Ss046): ydiU (Q3Z253)
- Shouchella clausii (strain KSM-K16) (Alkalihalobacillus clausii): ydiU (Q5WIY8)
- Sinorhizobium fredii (strain NBRC 101917 / NGR234): NGR_a02670 (P55548)
- Sphingopyxis alaskensis (strain DSM 13593 / LMG 18877 / RB2256) (Sphingomonas alaskensis): ydiU (Q1GSU5)
- Stutzerimonas stutzeri (strain A1501) (Pseudomonas stutzeri): ydiU (A4VRA3)
- Synechococcus elongatus (strain ATCC 33912 / PCC 7942 / FACHB-805) (Anacystis nidulans R2): ydiU (Q8KPU0)
- Synechococcus sp. (strain ATCC 27144 / PCC 6301 / SAUG 1402/1) (Anacystis nidulans): ydiU (Q5N636)
- Synechocystis sp. (strain ATCC 27184 / PCC 6803 / Kazusa): ydiU (P73436)
- Syntrophotalea carbinolica (strain DSM 2380 / NBRC 103641 / GraBd1) (Pelobacter carbinolicus): ydiU (Q3A7T7)
- Teredinibacter turnerae (strain ATCC 39867 / T7901): ydiU (C5BUK5)
- Thermococcus cleftensis: mntA (I3ZRF1)
- Thermosynechococcus vestitus (strain NIES-2133 / IAM M-273 / BP-1): ydiU (Q8DIF6)
- Thioalkalivibrio sulfidiphilus (strain HL-EbGR7): ydiU (B8GQ83)
- Thiobacillus denitrificans (strain ATCC 25259 / T1): ydiU (Q3SEY2)
- Tolumonas auensis (strain DSM 9187 / NBRC 110442 / TA 4): ydiU (C4LAV8)
- Trichodesmium erythraeum (strain IMS101): ydiU (Q115Q9)
- Trichormus variabilis (strain ATCC 29413 / PCC 7937) (Anabaena variabilis): ydiU (Q3MED4)
- Variovorax paradoxus (strain S110): ydiU (C5CNS8)
- Vibrio atlanticus (strain LGP32) (Vibrio splendidus (strain Mel32)): ydiU (B7VL54)
- Vibrio campbellii (strain ATCC BAA-1116): ydiU (A7MV92)
- Vibrio cholerae serotype O1 (strain ATCC 39315 / El Tor Inaba N16961): ydiU (Q9KQR7)
- Vibrio parahaemolyticus serotype O3:K6 (strain RIMD 2210633): ydiU (Q87R88), vopS (Q87P32)
- Vibrio vulnificus (strain CMCP6): ydiU (Q8DG12)
- Vibrio vulnificus (strain YJ016): ydiU (Q7MMI2)
- Xanthomonas campestris pv. campestris (strain 8004): ydiU (Q4UVM9)
- Xanthomonas campestris pv. campestris (strain ATCC 33913 / DSM 3586 / NCPPB 528 / LMG 568 / P 25): ydiU (Q8P8F8)
- Xanthomonas campestris pv. campestris (strain B100): ydiU (B0RS12)
- Xanthomonas citri pv. citri (strain 306): ydiU (Q8PJY5)
- Xanthomonas euvesicatoria pv. vesicatoria (strain 85-10) (Xanthomonas campestris pv. vesicatoria): ydiU (Q3BSE3)
- Xanthomonas oryzae pv. oryzae (strain KACC10331 / KXO85): ydiU (Q5GZ99)
- Xanthomonas oryzae pv. oryzae (strain MAFF 311018): ydiU (Q2P2A9)
- Xanthomonas oryzae pv. oryzae (strain PXO99A): ydiU (B2SHR2)
- Xenopus tropicalis (Western clawed frog) (Silurana tropicalis): ficd (B4F6I5)
- Xylella fastidiosa (strain 9a5c): ydiU (Q9PA99)
- Xylella fastidiosa (strain Temecula1 / ATCC 700964): ydiU (Q87A39)
- Yersinia pestis (strain Pestoides F): ydiU (A4TIN1)
- Yersinia pseudotuberculosis serotype I (strain IP32953): ydiU (Q66A11)
- Yersinia pseudotuberculosis serotype IB (strain PB1/+): ydiU (B2K5K6)
- Yersinia pseudotuberculosis serotype O:1b (strain IP 31758): ydiU (A7FHI1)
- Yersinia pseudotuberculosis serotype O:3 (strain YPIII): ydiU (B1JJ37)
